Pathway figure: Brain Metabolic Alterations in Alzheimer’s Disease
Paper: Brain Metabolic Alterations in Alzheimer’s Disease. Carlos G. Ardanaz, et al. Int J Mol Sci. 2022 Apr;23(7):3785. PMC8998942, F1

Caption: Different metabolic strategies used by neurons and astrocytes. In astrocytes, glucose is imported through glucose transporter 1 (GLUT1) and preferentially stored as glycogen, or metabolized via glycolysis. The generated pyruvate is converted to lactate thanks to the expression of lactate dehydrogenase 5 (LDH5). Glucose enters neurons via GLUT3, and once inside the cell is phosphorylated by hexokinase (HK), resulting in glucose-6-phosphate (G6P) subsequently directed to the pentose phosphate pathway (PPP) and the glycolytic pathway. The final product of glycolysis is pyruvate, which after entering the mitochondria will be subjected to the tricarboxylic acid (TCA) cycle, and subsequently to oxidative phosphorylation consisting of the electron transport chain (ETC). This process consumes O2 and leads to the production of ATP and CO2. G6P undergoing PPP is transformed into 6-phosphogluconate (6PG), and is thereafter converted to ribulose-5-phosphate (R5P). In this process, nicotinamide adenine dinucleotide phosphate (NADPH) is produced, an essential molecule to regenerate oxidized antioxidants. The weak glycolytic activity of neurons may reduce pyruvate formation and, therefore, obtain limited energy production in mitochondria from glucose metabolism. However, this may be compensated by the uptake of lactate from astrocytes, given that glutamate stimulates lactate release from astrocytes (astrocyte–neuron lactate shuttle; ANLS). Abbreviations are as follows: 3PG, 3-phosphoglycerate; 6PG, 6-phosphogluconate; ETC, electron transport chain; F6P, fructose-6-phosphate; F1,6P, fructose-1,6-diphosphate; G6P, glucose-6-phosphate; LDH, lactate dehydrogenase; MCT, monocarboxylic acid transporter; NADPH, nicotinamide adenine dinucleotide phosphate; PPP, pentose phosphate pathway; R5P, ribulose-5-phosphate; TCA, tricarboxylic acid.
